Caption: Apoptin enhanced ROS induced Tom20 increase in HCT116. Activation of bax and cytochrome c release activates caspase-9, which activates caspase-3. Ultimately, activated caspase-3 led to GSDME cleavage, then GSDME-N triggered pore-forming in cytomembranes and LDH release.
Paper: Apoptin induces pyroptosis of colorectal cancer cells via the GSDME-dependent pathway. Zirui Liu, et al. Int J Biol Sci. 2022;18(2):717-730. PMC8741846, F8
Pathway figure: Apoptin induces pyroptosis of colorectal cancer cells via the GSDME-dependent pathway
